Organism: Homo sapiens
Source: TRRUST v2
Content: regulatory links found by sentence-based text mining and checked by hand

Activated targets (3):
- DBH (dopamine beta-hydroxylase): PMID 14512028
- NPPA (natriuretic peptide A): PMID 12392994
- PHOX2A (paired like homeobox 2A): PMID 16280598

Targets, direction not stated (1):
- GATA4 (GATA binding protein 4): PMID 11994297

Transcription factor: HAND2 (heart and neural crest derivatives expressed 2)
